DIPK1B
Organism: Homo sapiens
Identifier: Q5VUD6
Protein name: Divergent protein kinase domain 1B

Regulation collected from pathway and interaction resources:
1. HIF1A (Hypoxia-inducible factor 1-alpha) regulates transcription of DIPK1B [HTRIdb; PMID 19828020]
2. Binding partners, no direction known: RBMS2 [HPRD, SPIKE; PMID 16169070, 17145710]; SAT1 [HuRI, IntAct; PMID 25416956, 32296183]

Intercellular roles and location: intracellular, transmembrane